RP9 (Homo sapiens): relations recorded in Comparative Toxicogenomics Database

RP9 is affected by (-)-epigallocatechin 3-gallate [PMID 22079256]; 2-methylcholine [PMID 21179406]; N(alpha)-methyl-L-tryptophan [PMID 31054353]; T-2 toxin [PMID 34581912]; caffeine [PMID 35688186]; cisplatin [PMID 27392435, 27594783]; copper(II) sulfate [PMID 19549813]; cyclosporin A [PMID 20106945]; ethyl methanesulfonate [PMID 23649840]; leflunomide [PMID 28988120]; methyl methanesulfonate [PMID 23649840]; methylmercury chloride [PMID 28001369]; phenobarbital [PMID 19159669]; potassium chromate [PMID 22079256]; silicon dioxide [PMID 25895662]; tunicamycin [PMID 29453283].